Regulon: NrdR regulon
Species: Thermosipho melanesiensis BI429
Database: RegPrecise 3
Biological process: Deoxyribonucleotide biosynthesis
Effector: Deoxyribonucleotides
Regulator family: NrdR
Regulator locus tag: Tmel_1376
Regulog: NrdR - Thermotogales
Regulator type: Transcription factor
Regulation mode: repressor
Size: 3 genes in 1 operons
Method: comparative genomics reconstruction; positions are relative to the first gene's start codon

Regulated operons:
- nrdD-nrdG-nrdJ. Sites: ACACAATATATAGTAT at -103 (score 5.4); ATACAATATATTGTGG at -71 (score 5.5). Genes: nrdD (Tmel_0604): Anaerobic ribonucleoside-triphosphate reductase (EC 1.17.4.2); nrdG (Tmel_0605): Anaerobic ribonucleoside-triphosphate reductase-activating protein; nrdJ (Tmel_0606): B12-dependent ribonucleotide reductase (EC 1.17.4.1).
